Automatic matches of the figure's words to Homo sapiens gene names (unchecked): PTCH1, SMO, SUFU, GLI1, MTOR, GLI2, CCND1
Automatic matches of the figure's words to Mus musculus gene names (unchecked): Ptch1, Smo, Sufu, Gli1, Wg2, Mtor, Gli2, Ccnd1

Caption: Hh pathway activation, inhibition, and mechanisms of drug resistance. (A) Diagram of inactive Hh pathway in vertebrates. (B) Hh ligand activates signaling by binding and inhibiting Ptch1, allowing Smo to suppress Sufu and activate Gli transcription factors to turn on Hh target genes. (C) Common pathway-dependent genetic mutations that lead to Hh-dependent tumors include Ptch1 inactivation, Smo activation, or inappropriate SHH expression. (D) Smo antagonists such as vismodegib suppress Hh activation to prevent tumor growth. (E) Genetic escape pathways that evolve during Smo antagonist treatment include Smo point mutations that prevent Smo–drug interaction or (F) Gli target gene amplification of Gli2 or Ccnd1. (G) Compensatory escape pathways that have evolved include inappropriate activation of S6K1 that prevents Sufu inhibition of Gli and (H) PI3K pathway up-regulation leading to inappropriate Gli activity through currently unknown mechanisms.
Paper: Hedgehog pathway inhibition and the race against tumor evolution. Scott X. Atwood, et al. J Cell Biol. 2012 Oct 15;199(2):193-197. PMC3471227, F1
Pathway figure: Hh pathway activation, inhibition, and mechanisms of drug resistance
